MNXR196994: reaction in the MetaNetX namespace

Reaction: shinorine + 2 H(+) + AMP = mycosporine glycine + L-seryl-5'-AMP
Mass and charge balanced.
Compounds:
- shinorine (MNXM1368603; seedM:cpd32003), C13H18N2O8, charge -2, SMILES COC1=C(N[C@@H](CO)C(=O)[O-])C[C@](O)(CO)CC1=NCC(=O)[O-]
- H(+) (MNXM1; mnx:PROTON), H, charge 1, SMILES [H+]
- AMP (MNXM728294; chebi:456215), C10H12N5O7P, charge -2, SMILES NC1=NC=NC2=C1N=CN2[C@@H]1O[C@H](COP(=O)([O-])[O-])[C@@H](O)[C@H]1O
- mycosporine glycine (MNXM163851; metacycM:CPD-18777), C10H14NO6, charge -1, SMILES COC1=C(NCC(=O)[O-])C[C@@](O)(CO)CC1=O
- L-seryl-5'-AMP (MNXM726941; chebi:61231), C13H18N6O9P, charge -1, SMILES NC1=NC=NC2=C1N=CN2[C@@H]1O[C@H](COP(=O)([O-])OC(=O)[C@@H](N)CO)[C@@H](O)[C@H]1O

The same reaction in each source database:
- ModelSEED rxn42078: (L-Seryl)adenylate + mycosporine glycine = AMP + 3 H+ + shinorine
